Text mining of the figure suggests these Homo sapiens genes: SPTBN2, NGEF, LYPLA2, ABL1, ABI1, TUBA4A, SLIT2, SEMA3A, PLOD3, PLXND1, WASL, PLXNA4, MAPK13, PIK3CD, PTK2, ITGB3, PLXNA3, MAPK8, PRKCA, EPHA7, DST, PLXNA1, VAV3, DOK2, COL5A2, COL4A1, COL14A1, EPHA4, GSK3B, DPYSL2, SHANK3, PXDN, COL3A1, RELN, PLXNC1, EPHA8, SEMA6D, COL2A1, ENAH, LRIG1, FGFR4, APH1A, RBFOX2, USP33, NUMB, AKT3, EREG, ROCK2, PFN2, UNC5A, FGFR1, RDX, CSNK2A1, GRIN2B, RAB4B, POLR2H, SPRED1, ITGA9, EGFR, PIK3R1, RICTOR, DAB1, HGF, VEGFB, PXN, FRS2, MAP2K1, SPTBN1, EFNB1, RET, TUBA1A, NEDD4, GRB2, AP2A2, AP2A1, AXL, INSR, DUSP1, VEGFA, GRAP, DUSP6, RNF41, MAPK1, DUSP4, MKNK1, CALM1, VRK3, RAPGEF1, FURIN, EPN1, WWP1, DUSP7, BAIAP2, CAV1, DUSP16, IRS1, DUSP9, DIAPH1, PPP2R1B, BDNF, ATP6V1A, PTPN3, MAPKAPK3, DUSP3, PDPK1, NTRK2, PTPRJ, CHEK1, MST1R, GGA3
Text mining of the figure suggests these Mus musculus genes: Sptbn2, Ngef, Lypla2, Abl1, Abi1, Tuba4a, Slit2, Sema3a, Plod3, Plxnd1, Wasl, Plxna4, Mapk13, Pik3cd, Ptk2, Itgb3, Plxna3, Mapk8, Prkca, Epha7, Dst, Plxna1, Vav3, Dok2, Col5a2, Col4a1, Col14a1, Epha4, Gsk3b, Dpysl2, Shank3, Pxdn, Col3a1, Reln, Plxnc1, Epha8, Sema6d, Col2a1, Enah, Col4a5, Lrig1, Fgfr4, Aph1a, Rbfox2, Usp33, Tuba3a, Col4a2, Numb, Akt3, Ereg, Rock2, Pfn2, Unc5a, Fgfr1, Col27a1, Rdx, Csnk2a1, Grin2b, Rab4b, Polr2h, Spred1, Itga9, Egfr, Pik3r1, Rictor, Dab1, Hgf, Vegfb, Pxn, Col15a1, Frs2, Map2k1, Sptbn1, Efnb1, Ret, Tuba1a, Nedd4, Grb2, Ap2a2, Ap2a1, Axl, Insr, Dusp1, Vegfa, Grap, Dusp6, Rnf41, Mapk1, Dusp4, Mknk1, Calm1, Vrk3, Rapgef1, Furin, Epn1, Wwp1, Dusp7, Baiap2, Cav1, Dusp16, Irs1, Dusp9, Diaph1, Ppp2r1b, Bdnf, Atp6v1a, Ptpn3, Mapkapk3, Dusp3, Pdpk1, Ntrk2, Ptprj, Chek1, Mst1r, Gga3

Caption: Pathway analysis A) Pathway analysis for upregulated (a) and downregulated (b) miRNAs and their respective mRNA targets. Upregulated genes involved RAF-independent MAPK activation, the MAPK pathway, axon guidance, assembly of collagen fibrils and other multimeric structures and collagen chain trimerization pathways. Downregulated genes involved the RAF/MAP kinase cascade, axon guidance, collapsing response mediator proteins (CRMPs) in Sema 3A signaling and signaling by receptor tyrosine kinases
Paper: Serum-borne factors alter cerebrovascular endothelial microRNA expression following particulate matter exposure near an abandoned uranium mine on the Navajo Nation. Bethany Sanchez, et al. Part Fibre Toxicol. 2020;17:29. PMC7329534, F8
Pathway figure: Pathway analysis A) Pathway analysis for upregulated (a) and downregulated (b) miRNAs and their respective mRNA targets
